Organism: Marinomonas sp. MWYL1
Source: RegPrecise 3
Regulator type: Transcription factor
Size: 2 genes in 1 operons
Method: comparative genomics reconstruction; positions are relative to the first gene's start codon

Regulated operons:
- PF00892-PF01810. Site: AATTGTACTCT-(19)-ATCTGTGTTCT at -208 (score 8.3). Genes: PF00892 (Mmwyl1_0911): Permease of the drug/metabolite transporter (DMT) superfamily; PF01810 (Mmwyl1_0912): Lysine-type exporter protein (LYSE/YGGA).

Regulon: Mmwyl1_0910 regulon
Biological process: Metabolite transport
Regulator family: GntR/MocR
Regulator locus tag: Mmwyl1_0910
Regulog: Mmwyl1_0910 - Oceanospirillales/Alteromonadales
